RhaR regulon
Roseiflexus castenholzii DSM 13941, RegPrecise 3

Biological process: Rhamnose utilization
Effector: Rhamnose
Regulator family: DeoR
Regulator locus tag: Rcas_3457
Regulog: RhaR - Chloroflexia
Regulator type: Transcription factor
Regulation mode: repressor
Size: 5 genes in 1 operons
Method: comparative genomics reconstruction; positions are relative to the first gene's start codon

Regulated operons:
- rhaR-rhaM-rhaA-rhaEW-rhaB. Sites: TCGAAA-(4)-CCGAAA at -78 (score 7); CCGAAA-(4)-TTGACA at -68 (score 6.3); TTGACA-(4)-TCGAAA at -58 (score 6.9). Genes: rhaR (Rcas_3457): Transcriptional regulator of rhamnose utilization, DeoR family; rhaM (Rcas_3456): L-rhamnose mutarotase; rhaA (Rcas_3455): L-rhamnose isomerase (EC 5.3.1.14); rhaEW (Rcas_3454): Rhamnulose-1-phosphate aldolase (EC 4.1.2.19) / lactaldehyde dehydrogenase (EC 1.2.1.22); rhaB (Rcas_3453): Rhamnulokinase (EC 2.7.1.5).
